Spint2 (MGI:MGI:1338031)
GO-CAM causal activity model. Organism: Mus musculus.

Annotated activities:
- Spint2 acts causally upstream of or within establishment or maintenance of cell polarity (occurs in chorioallantoic placenta) [mutant phenotype: PMID 19592578]
- Spint2 acts causally upstream of or within negative regulation of cell-cell adhesion [sequence orthology: GO_REF:0000008]
- Spint2 acts causally upstream of or within basement membrane organization (occurs in chorioallantoic placenta) [mutant phenotype: PMID 19592578]
- Spint2 acts causally upstream of or within epithelial cell morphogenesis involved in placental branching (occurs in chorioallantoic placenta) [mutant phenotype: PMID 19592578]
- Spint2 acts causally upstream of or within epithelial cell morphogenesis involved in placental branching [genetic interaction: PMID 19592578]
- Spint2 acts causally upstream of or within neural tube closure [genetic interaction: PMID 19592578]
- Spint2 acts causally upstream of or within negative regulation of cell motility [sequence orthology: GO_REF:0000008]